Subunit: BRMS1
Organism: Homo sapiens

Complexes listed under this subunit:
1. BRMS1 x2 [PDB; PDB:2xus, PDB:4auv]
2. BRMS1-RBP1 complex: ARID4B, BRMS1 [CORUM, Compleat; PMID 14581478]